cytosyl-4'-amino-beta-D-glucuronate (cpd32371) in ModelSEED biochemistry

formula C10H14N4O6, charge 0, mass 286.244; SMILES Nc1ccn([C@@H]2O[C@H](C(=O)[O-])[C@@H]([NH3+])[C@H](O)[C@H]2O)c(=O)n1; InChIKey LEKPBXWCFPKWSL-YOWKYNACSA-N

MetaCyc CPD-17162

Formed in:
- cytosinine => cytosyl-4'-amino-beta-D-glucuronate (rxn45522)
- H+ + Aminated-Amine-Donors + cytosyl-4'-dehydro-beta-D-glucuronate <=> Deaminated-Amine-Donors + cytosyl-4'-amino-beta-D-glucuronate (rxn47588)